BioModels MODEL1912110001: Boer1986 - Interactions between Macrophages and T-lymphocytes: Tumor Sneaking Through Intrinsic to Helper T cell Dynamics

Publication: PMID 2946899

Interactions between Macrophages and T-lymphocytes: Tumor Sneaking Through Intrinsic to Helper T cell Dynamics ROB J. DE BOER AND PAULINE HOGEWEG Bioinformatics Group, University of Utrecht, Padualaan 8, 3584 CH Utrecht, The Netherlands
Abstract
In a mathematical model of the cellular immune response we investigate immune reactions to tumors that are introduced in various doses. The model represents macrophage T-lymphocyte interactions that generate cytotoxic macrophages and cytotoxic T-lymphocytes. In this model antigens (tumors) can induce infinitely large T-lymphocyte effector populations because (a) effector T-lymphocytes are capable of repeated proliferation and (b) we have omitted immunosuppression. In this (proliferative) model small doses of weakly antigenic tumors grow infinitely large (i.e. sneak through) eliciting an immune response of limited magnitude. Intermediate doses of the same tumor induce larger immune responses and are hence rejected. Large doses of the tumor break through, but their progressive growth is accompanied by a strong immune response involving extensive lymphocyte proliferation. Similarly a more antigenic tumor is rejected in intermediate doses and breaks through in large doses. Initially small doses however lead to tumor dormancy. Thus although the model is devoid of explicit regulatory mechanisms that limit the magnitude of its response (immunosuppression is such a mechanism), the immune response to large increasing tumors may either be (a) a stable reaction of limited magnitude (experimentally known as tolerance or unresponsiveness) or (b) a strong and ever increasing reaction. Unresponsiveness can evolve because in this model net T-lymphocyte proliferation requires the presence of a minimum number of helper T cells (i.e. a proliferation threshold). Unresponsiveness is caused by depletion of helper T cell precursors.

Compartments: compartment (size 1)

Species
- CTLP: initial 1
- HTLP: initial 15
- MPH: initial 3e+06
- CTL: initial 3909
- HTL: initial 2072
- ANGRY: initial 6351
- TUMOR: initial 1000
- DEBRIS: initial 1000

Reactions
1. Formation of inactive cytotoxic T lymphocyte: (nothing) => CTLP
   rate = compartment * Function_for_formation_of_inactive_cytotoxic_T_lymphocyte(I1, INFLAM)
2. Change of inactive cytotoxic T lymphocyte to active and other cmponent: CTLP => (nothing)
   modifier: TUMOR (raises the rate)
   rate = compartment * Function_for_change_of_cytotoxic_T_lymphocyte(A, CTLP, TUMOR, EL)
3. Formation of inactive Helper T cell: (nothing) => HTLP
   rate = compartment * Function_for_formation_of_helper_T_cell(I2, INFLAM)
4. Removal of inactive Helper T lymphocyte: HTLP => (nothing)
   rate = compartment * Function_for_removal_of_inacitve_helper_T_lymphocyte(A, HTLP, APC, EL)
5. Formation inactive Macrophages: (nothing) => MPH
   rate = compartment * Function_for_formation_of_inactive_Macrophages(I3, INFLAM)
6. Removal of inactive Macrophage: MPH => (nothing)
   rate = compartment * Function_for_removal_of_inactive_macrophages(A, MPH, FACTOR, EM)
7. Formation of active cytotoxic T lymphocyte: (nothing) => CTL
   modifiers: CTLP (raises the rate), TUMOR (raises the rate)
   rate = compartment * Function_for_formation_of_active_cytotoxic_lymphocyte(A, CTLP, TUMOR, P, CTL, FACTOR, KMF)
8. Removal of active cytotoxic T lymphocyte: CTL => (nothing)
   rate = compartment * Function_for_removal_of_active_cytotoxic_T_lymphocyte(DL, CTL)
9. Formation of active helper T cell: (nothing) => HTL
   modifier: HTLP (raises the rate)
   rate = compartment * Function_for_formation_of_active_helper_T_cell(A, HTLP, APC, P, FACTOR, KMF, HTL)
10. Formation of active macrophage: (nothing) => ANGRY
   modifier: MPH (raises the rate)
   rate = compartment * Function_for_formation_of_active_macrophage(A, MPH, FACTOR)
11. Removal of active macrophage: ANGRY => (nothing)
   modifier: MPH (raises the rate)
   rate = compartment * Function_for_removal_of_active_macrophage(DM, MPH)
12. Induction of tumor: (nothing) => TUMOR
   rate = compartment * Function_for_induction_of_tumor(R, TUMOR, KR)
13. Removal of tumor: TUMOR => (nothing)
   modifiers: ANGRY (raises the rate), CTL (raises the rate)
   rate = compartment * Function_for_removal_of_tumor(KILL, ANGRY, CTL, TUMOR, KMK)
14. Debris formation: (nothing) => DEBRIS
   modifiers: ANGRY (raises the rate), CTL (raises the rate), TUMOR (raises the rate)
   rate = compartment * Function_for_debris_formation(KILL, ANGRY, CTL, TUMOR, KMK)
15. Removal of Debris: DEBRIS => (nothing)
   rate = compartment * Function_for_removal_of_debris(ED, DEBRIS)
16. Removal of active helper T cell: HTL => (nothing)
   rate = compartment * Function_for_removal_of_helper_T_cell(DL, HTL)

Rules and equations
- APC = (MPH + ANGRY) * DEBRIS / (KMD + DEBRIS)
- FACTOR = HTL * TUMOR / (KMT + TUMOR)
- INFLAM = H * FACTOR / (KMF + FACTOR)

Functions
- Function_for_removal_of_debris(ED, DEBRIS) = ED * DEBRIS
- Function_for_removal_of_active_cytotoxic_T_lymphocyte(DL, CTL) = DL * CTL
- Function_for_formation_of_active_macrophage(A, MPH, FACTOR) = A * MPH * FACTOR
- Function_for_debris_formation(KILL, ANGRY, CTL, TUMOR, KMK) = KILL * (ANGRY + CTL) * TUMOR / (KMK + TUMOR)
- Function_for_removal_of_inacitve_helper_T_lymphocyte(A, HTLP, APC, EL) = A * HTLP * APC + EL * HTLP
- Function_for_removal_of_tumor(KILL, ANGRY, CTL, TUMOR, KMK) = KILL * (ANGRY + CTL) * TUMOR / (KMK + TUMOR)
- Function_for_formation_of_helper_T_cell(I2, INFLAM) = I2 + I2 * INFLAM
- Function_for_formation_of_inactive_cytotoxic_T_lymphocyte(I1, INFLAM) = I1 + I1 * INFLAM
- Function_for_removal_of_inactive_macrophages(A, MPH, FACTOR, EM) = A * MPH * FACTOR + EM * MPH
- Function_for_removal_of_helper_T_cell(DL, HTL) = DL * HTL
- Function_for_removal_of_active_macrophage(DM, MPH) = DM * MPH
- Function_for_change_of_cytotoxic_T_lymphocyte(A, CTLP, TUMOR, EL) = A * CTLP * TUMOR + EL * CTLP
- Function_for_induction_of_tumor(R, TUMOR, KR) = R * TUMOR / (1 + TUMOR / KR)
- Function_for_formation_of_inactive_Macrophages(I3, INFLAM) = I3 + I3 * INFLAM
- Function_for_formation_of_active_helper_T_cell(A, HTLP, APC, P, FACTOR, KMF, HTL) = A * HTLP * APC + P * HTL * FACTOR / (KMF + FACTOR)
- Function_for_formation_of_active_cytotoxic_lymphocyte(A, CTLP, TUMOR, P, CTL, FACTOR, KMF) = A * CTLP * TUMOR + P * CTL * FACTOR / (KMF + FACTOR)

Parameters
KMD = 1e+07; KMT = 1000; H = 9; KMF = 50; A = 0.001; DL = 0.2; DM = 1; ED = 2; EL = 0.02; EM = 0.05; I1 = 1; I2 = 0.2
I3 = 125000; KILL = 10; KR = 1e+09; P = 1; R = 1; KMK = 100000